Caption: Glutamine:fructose-6-phosphate (GFAT) is the rate-limiting step of the HBP pathway. GlcN treatment can bypass GFAT, causing an elevation in O-GlcNAcylation. The HBP is composed of various metabolic inputs including glucose, amino acid, fatty acid, and nucleotide metabolisms that ultimately serve to synthesize the donor substrate for OGT, UDP-GlcNAc. These metabolic inputs make O-GlcNAc a nutrient sensor capable of influencing many cellular processes including transcription, cell growth, and proliferation. Glc-6-P, glucose-6-phosphate; Fruc-6-P, fructose-6-phosphate; GlcN-6-P, glucosamine-6-phosphate; GlcNAc-6-P, N-acetylglucosamine-6-P; GlcNAc-1-P, N-acetylglucosamine-1-P. Arrow indicates that multiple steps are involved in the conversion.
Paper: The sweet side of the cell cycle. Ee Phie Tan, et al. Biochem Soc Trans. ;45(2):313-322. PMC5515282, F2
Pathway figure: The sweet side of the cell cycle
